Transcriptional analysis reveals the metabolic state of Burkholderia zhejiangensis CEIB S4-3 during methyl parathion degradation
Transcriptional analysis reveals the metabolic state of Burkholderia zhejiangensis CEIB S4-3 during methyl parathion degradation. María Luisa Castrejón-Godínez, et al. PeerJ. 2019;7:e6822. PMC6486813, Figure 6

Green bar charts represent the fold change values of the genes from cluster pnpABA′E1E2FDC and in blue the fold change values of the genes from cluster pnpE1E2FDC. The fold change values of enzymes related to the use of PNP biodegradation metabolites in TCA pathway are shown in orange and dark-green colors.
